# GSE complex
Organism: Saccharomyces cerevisiae S288C
Complex Portal accession: CPX-3233
Also called: Gtr1-Gtr2 GTPase complex; Gap1 sorting in the endosomes compex

GTPase complex that stimulates TORC1 in response to amino acid stimulation. The GSE complex was shown to be localized to late endosomes, and to be required for sorting of GAP1 - a general amino acid permease - to the plasma membrane from endosomes. Regulates exit from rapamycin-induced growth arrest. GSE shares common components with the EGO complex (CPX-3172).

Properties: The GSE complex is composed of 5 subunits. MEH1 (Q02205) is N-myristoylated, and also potentially palmitoylated. that are believed to tether it to endosomal membranes. SLM4 (P38247) has a homodimeric structure that may assist its binding to Meh1 and its binding of the heterodimer Gtr1-Gtr2, thereby serving to dock the Gtr1-Gtr2 GTPases to MEH1 at the membrane. LTR1 (P34078) is attached to the complex via its binding to GTR1. GTP-bound GTR1 (Q00582) and GDP-bound GTR2 (P53290) are required for GAP1 export to the plasma membrane. The size of the complex is 600 kD by gel filtration, which is substantially larger than the sum of MWs of the components.

Gene Ontology: Ragulator complex (GO:0071986); late endosome (GO:0005770); endocytic recycling (GO:0032456); GTPase activity (GO:0003924); GTP binding (GO:0005525)

Components:
- LTV1 (Protein LTV1, UniProt P34078)
- SLM4 (Protein SLM4, UniProt P38247)
- GTR2 (GTP-binding protein GTR2, UniProt P53290)
- GTR1 (GTP-binding protein GTR1, UniProt Q00582)
- MEH1 (Protein MEH1, UniProt Q02205)

PDB structures: 3r7w
Evidence: biological system reconstruction evidence based on inference from background scientific knowledge used in manual assertion (ECO:0005547)
References: PMID 23242467, PMID 23123112, PMID 16732272